A KEGG ortholog group

Functional classification
  KEGG Orthology (KO) > Brite Hierarchies > Protein families: signaling and cellular processes > Transporters
  Transporters > Other transporters > Electrochemical potential-driven transporters

This ortholog is TRAP-type transport system periplasmic protein.
KEGG ortholog K21395
Symbol: gtrC

Genes in model organisms
  Escherichia coli K-12 MG1655: yiaO
  Pseudomonas aeruginosa PAO1: PA3779
  Synechocystis sp. PCC 6803: glnH

Cross-references
  COG: COG1638
  TC: 2.A.56.1

References
  Plantinga TH et al. Functional characterization of the Escherichia coli K-12 yiaMNO transport protein genes. Mol Membr Biol 21:51-7 (2004) doi:10.1080/09687680310001607369
  Thomas GH et al. Novel ligands for the extracellular solute receptors of two bacterial TRAP transporters. Microbiology 152:187-98 (2006) doi:10.1099/mic.0.28334-0
